Klrb1c (MGI:MGI:107538)
Organism: Mus musculus
Type: Gene Ontology causal activity model

Annotated activities:
- Klrb1c has identical protein binding; input Klrb1c [physical interaction: PMID 10229823]
- Klrb1c acts causally upstream of or within positive regulation of natural killer cell mediated cytotoxicity [direct assay: PMID 10229828]
- Klrb1c acts causally upstream of or within natural killer cell activation [direct assay: PMID 19535641]
- Klrb1c has signaling receptor activity [direct assay: PMID 10229828]
Other statements:
- Klrb1c (located in cell surface) [direct assay: PMID 20818394]
- Klrb1c (located in external side of plasma membrane (part of CD4-positive, alpha-beta T cell)) [direct assay: PMID 16973387]
- Klrb1c (located in external side of plasma membrane (part of CD8-positive, alpha-beta T cell)) [direct assay: PMID 16973387]
- Klrb1c (located in external side of plasma membrane (part of natural killer cell)) [direct assay: PMID 14764662]
- Klrb1c (located in external side of plasma membrane) [direct assay: PMID 10229823]
- Klrb1c (located in plasma membrane (part of mature NK T cell)) [direct assay: PMID 19535641]
- Klrb1c (located in plasma membrane (part of natural killer cell)) [direct assay: PMID 19535641]
- Klrb1c (located in plasma membrane) [direct assay: PMID 10229823]